C1S (complement component 1, s subcomponent)
Signalling relations curated in SPIKE. Organism: Homo sapiens.

Upstream: SERPING1 inhibits (-) C1S. Extracted automatically from Kegg XML filespath:hsa04610